Candidate Homo sapiens genes, from OCR of the figure and alias matching: IGF1, AKT1, ACTG1, AKT3, AKT2, PIK3CA, PIK3R5, PIK3CB, WASL, ACTC1, ACTA2, ACTB, ACTG2, ACTA1, PIK3R6, PIK3R4, GSK3B, PIK3CG, PIK3CD, PIK3R3

Caption: The insulin-like growth factor 1 (IGF1)-Akt pathway controls muscle growth also via glycogen synthase kinase β (GSK3β). GSK3β inhibits protein synthesis via eukaryotic initiation factor 2B (eIF2B) and actin filament formation via nebulin and neuronal Wiscott-Aldrich syndrome protein (N-WASP). See text for details.
Paper: Regulation of skeletal muscle growth by the IGF1-Akt/PKB pathway: insights from genetic models. Stefano Schiaffino, et al. Skelet Muscle. 2011;1:4-4. PMC3143906, Figure 2
Pathway figure: The insulin-like growth factor 1 (IGF1)-Akt pathway controls muscle growth also via glycogen synthase kinase B (GSK3B)
